RBFOX3 (Homo sapiens): relations recorded in Comparative Toxicogenomics Database
This database curates links between chemicals and genes. Its gene-to-gene pairs are inferred by rule, often only because both genes are linked to the same chemical, so the cited papers may not show a direct effect.

RBFOX3 has its expression controlled by BDNF [PMID 33713149]; FGF8 [PMID 17085092]; GDNF [PMID 33713149]; NOG [PMID 27188386]; SHH [PMID 17085092]; TGFB3 [PMID 33713149].
RBFOX3 is affected by 3',5'-cyclic AMP [PMID 33713149]; 4,4'-sulfonyldiphenol [PMID 31601247]; 9-cis-retinoic acid [PMID 36805303]; Aflatoxin B2 alpha [PMID 30157460]; Arsenic [PMID 25304211]; L-ascorbic acid [PMID 33713149]; Licochalcone B [PMID 33647349]; N(alpha)-methyl-L-tryptophan [PMID 31054353]; N-methyl-4-phenylpyridinium [PMID 24810058]; Nicotine [PMID 20457658]; aflatoxin B1 [PMID 30157460]; all-trans-retinoic acid [PMID 17085092, 31521693, 34519134]; aristolochic acid A [PMID 33212167]; belinostat [PMID 26272509, 27188386]; benzo[a]pyrene [PMID 27901495, 30157460]; benzo[e]pyrene [PMID 30157460]; bisphenol A [PMID 28505145, 31601247]; butanal [PMID 26079696]; cisplatin [PMID 27392435]; dorsomorphin [PMID 27188386]; entinostat [PMID 26272509, 27188386]; lead(0) [PMID 28903495, 31636367]; mercury dibromide [PMID 26272509, 27188386]; methapyrilene [PMID 30157460]; methotrexate [PMID 24449571].
RBFOX3 is affected by methylmercury chloride [PMID 28001369]; p-chloromercuribenzoic acid [PMID 26272509, 27188386]; panobinostat [PMID 26272509, 27188386]; phenylmercury acetate [PMID 26272509, 27188386]; sodium arsenite [PMID 25879800, 29319823]; testosterone [PMID 33359661]; thimerosal [PMID 27188386]; valproic acid [PMID 25979313, 28001369, 29154799].